Caption: High-osmolarity glycerol (HOG) pathway in S. cerevisiae, C. albicans, and C. neoformans. (A) Sln1 undergoes autophosphorylation in the absence of osmotic, oxidative, or temperature stress. This phosphate is transferred to a phosphotransfer protein, Ypd1, which relays it to and inactivates the response regulator protein, Ssk1. The presence of osmotic, oxidative, or temperature (heat or cold) stress, inhibits the phosphorelay between Sln1, Ypd1, and Ssk1, resulting in unphosphorylated and active Skk1, which can then interact with Ssk2/22. This interaction promotes Ssk2/22 autophosphorylation, which triggers the MAPK cascade resulting in phosphorylation of Pbs2 and Hog1. Phosphorylated Hog1 translocates from the cytoplasm to the nucleus to activate transcription factors involved with osmoadaption, resistance to oxidative stress, and thermal tolerance. (B) The phosphorelay between Sln1, Ypd1, Ssk1 and activation of the MAPK cascade in the human pathogen C. albicans is postulated to be similar to that in S. cerevisiae. Phosphorylated Hog1 translocates from the cytoplasm to the nucleus to activate transcription factors that contribute to C. albicans adaptation and resistance to osmotic, oxidative, and temperature stress, as well as UV irradiation. In addition to Sln1, there is an unknown osmotic stress response pathway that bypasses Ssk1. (C) In the absence of environmental stress, C. neoformans Hog1 is constitutively phosphorylated. This has been demonstrated in most, but not all, C. neoformans isolates. Phosphorylated Hog1 negatively regulates pheromone production, capsule formation, and melanin biosynthesis. In the presence of osmotic, oxidative, and temperature stress, as well as UV irradiation, Hog1 becomes dephosphorylated by the action of phosphatases facilitating C. neoformans adaptation to these stresses. It is unknown if the regulation of the phosphorelay between Tco1/2, Ypd1, and Ssk1 is similar to S. cerevisiae. (Figure adapted with permission from Bahn YS et al., Nature Rev. Microbiol.5:57–69, 2007).
Paper: Insights into Fungal Morphogenesis and Immune Evasion. Greg Gauthier, et al. Microbe Wash DC. ;3(9):416-423. PMC2902187, F2
Pathway figure: High-osmolarity glycerol (HOG) pathway in S
